LPS lipid A biosynthesis in Carboxydothermus hydrogenoformans (strain ATCC BAA-161 / DSM 6008 / Z-2901)

Class: Bacterial outer membrane biogenesis

Member: Bifunctional protein GlmU, gene glmU (CHY_0192), UniProt Q3AFM0, EC 2.7.7.23, 2.3.1.157
  alpha-D-glucosamine 1-phosphate + acetyl-CoA = N-acetyl-alpha-D-glucosamine 1-phosphate + CoA + H(+) [RHEA:13725]
  N-acetyl-alpha-D-glucosamine 1-phosphate + UTP + H(+) = UDP-N-acetyl-alpha-D-glucosamine + diphosphate [RHEA:13509]
  Cofactors: Mg(2+)
  Location: Cytoplasm
  Function: Catalyzes the last two sequential reactions in the de novo biosynthetic pathway for UDP-N-acetylglucosamine (UDP-GlcNAc). The C-terminal domain catalyzes the transfer of acetyl group from acetyl coenzyme A to glucosamine-1-phosphate (GlcN-1-P) to produce N-acetylglucosamine-1-phosphate (GlcNAc-1-P), which is converted into UDP-GlcNAc by the transfer of uridine 5-monophosphate (from uridine 5-triphosphate), a reaction catalyzed by the N-terminal domain.
  Evidence for the pathway: by sequence model
